Pathway: L-leucine biosynthesis
Organism: Burkholderia mallei (strain ATCC 23344)

Class: Amino-acid biosynthesis

Sub-pathway: L-leucine from 3-methyl-2-oxobutanoate
Step 2 of 4: 3-isopropylmalate dehydratase large subunit, gene leuC (BMAA1729), UniProt Q62AI6, EC 4.2.1.33
  (2R,3S)-3-isopropylmalate = (2S)-2-isopropylmalate [RHEA:32287]
  Cofactors: [4Fe-4S] cluster
  Evidence for the pathway: by sequence model
Step 2 of 4: 3-isopropylmalate dehydratase small subunit, gene leuD (BMAA1727), UniProt Q62AI8, EC 4.2.1.33
  (2R,3S)-3-isopropylmalate = (2S)-2-isopropylmalate [RHEA:32287]
  Function: Catalyzes the isomerization between 2-isopropylmalate and 3-isopropylmalate, via the formation of 2-isopropylmaleate.
  Evidence for the pathway: by sequence model
Step 3 of 4: 3-isopropylmalate dehydrogenase, gene leuB (BMAA1726), UniProt Q62AI9, EC 1.1.1.85
  (2R,3S)-3-isopropylmalate + NAD(+) = 4-methyl-2-oxopentanoate + CO2 + NADH [RHEA:32271]
  Cofactors: Mg(2+), Mn(2+)
  Location: Cytoplasm
  Evidence for the pathway: by sequence model
